# Hexadecanal
KEGG compound C00517
Also called: Palmitaldehyde

## Properties
* Formula: C16H32O
* Exact mass: 240.2453
* Mol weight: 240.42

## Reactions
* Hexadecanal + CoA + NAD+ <=> Palmitoyl-CoA + NADH + H+ (R01277, EC 1.2.1.42)
* Hexadecanal + NAD+ + H2O <=> Hexadecanoic acid + NADH + H+ (R01704, EC 1.2.1.48)
* 1-Hexadecanol + NAD+ <=> Hexadecanal + NADH + H+ (R02462, EC 1.1.1.164, 1.1.1.192)
* Hexadecanal + NADP+ <=> Hexadecenal + NADPH + H+ (R02463, EC 1.3.1.27)
* Sphinganine 1-phosphate <=> Ethanolamine phosphate + Hexadecanal (R02464, EC 4.1.2.27)

## Pathways
* Fatty acid degradation (map00071)

## Classification
* Lipids > FA  Fatty acyls > FA06 Fatty aldehydes

## Cross-references
* CAS: 629-80-1
* PubChem: 3800
* ChEBI: 17600
* LIPIDMAPS: LMFA06000088
* KNApSAcK: C00007542
* NIKKAJI: J1.704C
